Proteolytic processing of the BACE1 substrates APP and NRG1
The Membrane-Bound Aspartyl Protease BACE1: Molecular and Functional Properties in Alzheimer’s Disease and Beyond. Bastian Dislich, et al. Front Physiol. 2012;3:8. PMC3281277, F1

Proteolytic processing of the BACE1 substrates APP and NRG1. (A) Regulated intramembrane proteolysis of APP occurs by two alternative pathways. In the amyloidogenic pathway, ectodomain shedding by BACE1 releases the soluble APP ectodomain and generates the N-terminus of the Aβ peptide. The membrane-bound CTF (C99) is then further processed by γ-secretase, which releases the Aβ peptide into the extracellular space and the APP intracellular domain (AICD) into the cytosol where it is rapidly degraded. In the alternative, anti-amyloidogenic pathway, ectodomain shedding is mediated by ADAM10. Cleavage occurs in the middle of the Aβ domain and yields the soluble APP ectodomain and a CTF (C83), which is further processed by γ-secretase to generate the secreted p3 peptide (not shown). (B) Ectodomain shedding of type III NRG1 by BACE1 or ADAM10 occurs C-terminally of the EGF-like domain and generates a large NTF as well as a shorter CTF. Cleavage by BACE1 leads to a slightly larger NTF, that exerts signaling function. Cleavage within the EGF-like domain by ADAM17 appears to render the resulting NTF inactive (not shown). The remaining CTF is further processed by γ-secretase in order to yield the NRG1-ICD.

Possible Homo sapiens genes, matched automatically to the figure's text: NRG1, EGF, ADAM10, BACE1
